20,21-Diprenylterpendole I (cpd31173) in ModelSEED biochemistry

formula C37H51NO5, charge 0, mass 589.3767; SMILES CC(C)=CCc1ccc2[nH]c3c(c2c1CC=C(C)C)C[C@@H]1CC[C@@]2(O)[C@@]45O[C@@H]4[C@H](O)[C@@H](C(C)(C)O)O[C@H]5CC[C@]2(C)[C@@]31C; InChIKey HLCKUKPXCBHDAV-HNOCWHLJSA-N

KEGG C20532

Formed in:
- 2 DMAPP + Terpendole I => 2 PPi + 20,21-Diprenylterpendole I (rxn40188)
Consumed in:
- 3 NADPH + 3 O2 + 3 H+ + 20,21-Diprenylterpendole I => 4 H2O + 3 NADP + Lolitriol (rxn40186)